Relations of Homo sapiens SLC5A9 in Comparative Toxicogenomics Database, through Pathway Commons
This database curates links between chemicals and genes. Its gene-to-gene pairs are inferred by rule, often only because both genes are linked to the same chemical, so the cited papers may not show a direct effect.

SLC5A9 has its expression controlled by PPARA [PMID 19710929].
SLC5A9 is affected by 17beta-estradiol [PMID 20660070]; 2,3,7,8-tetrachlorodibenzodioxine [PMID 20106945, 21632981, 26159488, 27913140]; CGP 52608 [PMID 28238834]; N-Nitrosopyrrolidine [PMID 32234424]; O-methyleugenol [PMID 32234424]; Resveratrol [PMID 23557933]; aflatoxin B1 [PMID 20106945, 27153756, 30157460]; aldehyde [PMID 25014914]; azathioprine [PMID 22623647]; benzo[a]pyrene [PMID 27901495, 32234424]; bisphenol A [PMID 21786754, 30903817, 31601247]; butanal [PMID 26079696]; cyclosporin A [PMID 20106945, 21632981, 25562108, 27989131]; endosulfan [PMID 26159488]; ethanol [PMID 23378141]; folic acid [PMID 23378141]; fulvestrant [PMID 31601247]; nickel atom [PMID 24768652]; paracetamol [PMID 22230336, 29067470]; pentanal [PMID 26079696]; perfluorononanoic acid [PMID 32588087]; pirinixic acid [PMID 19710929]; progesterone [PMID 20660070]; propanal [PMID 26079696]; quercetin [PMID 21632981].
SLC5A9 is affected by sodium arsenite [PMID 29301061]; urethane [PMID 28818685]; valproic acid [PMID 29154799].
SLC5A9 is in a complex with RORA.